Pathway: L-isoleucine biosynthesis
Organism: Shewanella oneidensis (strain ATCC 700550 / JCM 31522 / CIP 106686 / LMG 19005 / NCIMB 14063 / MR-1)

Class: Amino-acid biosynthesis

Sub-pathway: L-isoleucine from 2-oxobutanoate
Step 2 of 4: Ketol-acid reductoisomerase (NADP(+)), gene ilvC (SO_4349), UniProt Q8E9D5, EC 1.1.1.86
  (2R)-2,3-dihydroxy-3-methylbutanoate + NADP(+) = (2S)-2-acetolactate + NADPH + H(+) [RHEA:22068]
  (2R,3R)-2,3-dihydroxy-3-methylpentanoate + NADP(+) = (S)-2-ethyl-2-hydroxy-3-oxobutanoate + NADPH + H(+) [RHEA:13493]
  Cofactors: Mg(2+)
  Function: Involved in the biosynthesis of branched-chain amino acids (BCAA). Catalyzes an alkyl-migration followed by a ketol-acid reduction of (S)-2-acetolactate (S2AL) to yield (R)-2,3-dihydroxy-isovalerate. In the isomerase reaction, S2AL is rearranged via a Mg-dependent methyl migration to produce 3-hydroxy-3-methyl-2-ketobutyrate (HMKB). In the reductase reaction, this 2-ketoacid undergoes a metal-dependent reduction by NADPH to yield (R)-2,3-dihydroxy-isovalerate.
  Evidence for the pathway: by sequence model
Step 3 of 4: Dihydroxy-acid dehydratase, gene ilvD (SO_4345), UniProt Q8E9D9, EC 4.2.1.9
  (2R)-2,3-dihydroxy-3-methylbutanoate => 3-methyl-2-oxobutanoate + H2O [RHEA:24809]
  (2R,3R)-2,3-dihydroxy-3-methylpentanoate => (S)-3-methyl-2-oxopentanoate + H2O [RHEA:27694]
  Cofactors: [2Fe-2S] cluster, Mg(2+)
  Function: Functions in the biosynthesis of branched-chain amino acids. Catalyzes the dehydration of (2R,3R)-2,3-dihydroxy-3-methylpentanoate (2,3-dihydroxy-3-methylvalerate) into 2-oxo-3-methylpentanoate (2-oxo-3-methylvalerate) and of (2R)-2,3-dihydroxy-3-methylbutanoate (2,3-dihydroxyisovalerate) into 2-oxo-3-methylbutanoate (2-oxoisovalerate), the penultimate precursor to L-isoleucine and L-valine, respectively.
  Evidence for the pathway: by sequence model
